ER–PM membrane contact sites regulate calcium (Ca2+) dynamics
ER–PM connections: sites of information transfer and inter-organelle communication. Christopher J Stefan, et al. Curr Opin Cell Biol. ;25(4):434-442. PMC4074705, F2

ER–PM membrane contact sites regulate calcium (Ca2+) dynamics. Associations between the ER and other organelles, such as the PM and mitochondria (m), were first observed by Keith Porter and George Palade in electron microscopy experiments on muscle cells []. (a) An illustration of cardiac muscle from this study is shown, © Rockefeller University Press, 1957. Originally published in J Biophys Biochem Cytol, 3:269-300. Large invaginations of the sarcolemma (the PM), termed transverse tubules (T-tubules), were found to be closely associated with membranes of the sarcoplasmic reticulum (SR, the ER in muscle cells). These structures were termed triads (a T-tubule closely apposed by two terminal SR compartments) and were later shown to be involved in Ca2+-mediated and cytoskeletal-mediated muscle contraction, known as excitation–coupled contraction. (b) Molecular components responsible for excitation-coupled contraction have been identified. At ER–PM contacts, voltage-gated Ca2+ channels (VGCC) localized in T-tubules interact with and activate ryanodine receptors (RyR) in the ER []. Upon activation, the RyR releases Ca2+ stores from the ER lumen to generate Ca2+ signals in the cytoplasm necessary for cytoskeletal-mediated muscle cell contraction. The protein junctophilin (JP) is involved in ER–PM contact formation in muscle cells []. Junctophilin is an integral ER membrane protein with several cytoplasmic MORN repeats proposed to bind PIP lipids in the PM. (c) Following release, luminal ER Ca2+ stores must be replenished for normal ER function (e.g. lipid synthesis, protein folding and secretion). In many cell types, the STIM proteins function in the store-operated Ca2+ entry (SOCE) pathway to maintain Ca2+ homeostasis in the ER lumen []. The ER-localized STIM protein senses Ca2+ levels in the ER lumen via a Ca2+-binding EF hand domain. Upon depletion of Ca2+ in the ER lumen, STIM proteins oligomerize via cytoplasmic coiled-coil domains (CC) and translocate to ER–PM contact sites. A polybasic region rich in lysine residues (K) within the cytoplasmic tail of STIM binds to PIP lipids in the PM. The STIM proteins subsequently interact with and recruit PM-localized Orai1 Ca2+ channels (also known as Ca2+ release-activated channels, CRAC) to ER–PM junctions. The CRAC-activation domain (CAD) within the STIM proteins directly binds and activates Orai1 channels, resulting in Ca2+ influx necessary for cytoplasmic Ca2+ signals and for reloading Ca2+ stores into the ER lumen through SERCA (smooth ER Ca2+ ATPase) transporters.
